# COL5A1
Organism: Homo sapiens
Protein name: Collagen alpha-1(V) chain

Receptors in cell-cell communication lists:
SDC3 (Syndecan-3): listed by Baccin 2019 (via LIANA), CellTalkDB, Cellinker (via LIANA), ConnectomeDB2025, EMBRACE (via LIANA), LIANA consensus, LRdb, NicheNet v2, OmniPath ligrecextra, Ramilowski 2015, connectomeDB2020, iTALK; secreted ligand; inferred from the human pair; literature supported; stimulation; PMID 26198319, 32196115, 11751872
ITGB1 (Integrin beta-1): listed by CellTalkDB, ConnectomeDB2025, EMBRACE (via LIANA), LRdb, NicheNet v2, OmniPath ligrecextra, Ramilowski 2015, iTALK; putative; stimulation; PMID 32196115, 14970208
ITGA1 (Integrin alpha-1): listed by CellTalkDB, EMBRACE (via LIANA), LRdb, NicheNet v2, OmniPath ligrecextra, Ramilowski 2015, iTALK; putative; stimulation; PMID 32196115
DDR1 (Epithelial discoidin domain-containing receptor 1): listed by Cellinker (via LIANA), ConnectomeDB2025, ICELLNET v2, NicheNet v2; ECM interaction: COL; PMID 16626936, 9659900
DDR2 (Discoidin domain-containing receptor 2): listed by Cellinker (via LIANA), ConnectomeDB2025, NicheNet v2; PMID 9659900
ITGA1+ITGB1: listed by CellPhoneDB (via LIANA), ICELLNET (via LIANA), LIANA consensus
ITGA10+ITGB1: listed by CellPhoneDB (via LIANA), ICELLNET (via LIANA), LIANA consensus
ITGA11+ITGB1: listed by CellPhoneDB (via LIANA), ICELLNET (via LIANA), LIANA consensus
ITGA2+ITGB1: listed by CellPhoneDB (via LIANA), ICELLNET (via LIANA), LIANA consensus
CD93 (Complement component C1q receptor): listed by Cellinker (via LIANA), NicheNet v2
ITGA2 (Integrin alpha-2): listed by ConnectomeDB2025, NicheNet v2; PMID 14970208
ITGB1+ITGA1: listed by CellPhoneDB v5, ICELLNET v2; Adhesion by Collagen/Integrin; adhesion-adhesion; ECM interaction: COL; PMID 15147720, 26857815, 16988024, 21421911
ITGB1+ITGA10: listed by CellPhoneDB v5, ICELLNET v2; Adhesion by Collagen/Integrin; adhesion-adhesion; ECM interaction: COL; PMID 15147720, 26857815, 16988024, 21421911
ITGB1+ITGA11: listed by CellPhoneDB v5, ICELLNET v2; Adhesion by Collagen/Integrin; adhesion-adhesion; ECM interaction: COL; PMID 15147720, 26857815, 16988024, 21421911
ITGB1+ITGA2: listed by CellPhoneDB v5, ICELLNET v2; Adhesion by Collagen/Integrin; adhesion-adhesion; ECM interaction: COL; PMID 15147720, 26857815, 16988024, 21421911
LAIR1 (Leukocyte-associated immunoglobulin-like receptor 1): listed by Cellinker (via LIANA), NicheNet v2
SDC1 (Syndecan-1): listed by Cellinker (via LIANA), NicheNet v2
ITGA10 (Integrin alpha-10): listed by NicheNet v2
ITGA11 (Integrin alpha-11): listed by NicheNet v2